Pathway figure: Biodegradation and Metabolic Pathway of 17Beta-Estradiol by Rhodococcus sp. ED55
Paper: Biodegradation and Metabolic Pathway of 17β-Estradiol by Rhodococcus sp. ED55. Irina S. Moreira, et al. Int J Mol Sci. 2022 Jun;23(11):6181. PMC9181579, F4

Caption: Proposed biodegradation pathway of E2, obtained based on the metabolites identified by the suspect and non-target screening.
